# signal transducer and activator of transcription 4
KEGG ortholog K11222
Symbol: STAT4

Pathways:
- Necroptosis (map04217)
- JAK-STAT signaling pathway (map04630)
- Th1 and Th2 cell differentiation (map04658)
- Hepatitis B (map05161)
- Pathways in cancer (map05200)
- Inflammatory bowel disease (map05321)

Diseases:
- Systemic lupus erythematosus (H00080)
- Localized Scleroderma (H01493)

Functional classification:
- KEGG Orthology (KO) > Brite Hierarchies > Protein families: genetic information processing > Transcription factors
- Transcription factors > Eukaryotic type > beta-Scaffold factors with minor groove contacts > STAT

Genes in model organisms:
- Homo sapiens (human): STAT4
- Mus musculus (house mouse): Stat4
- Rattus norvegicus (rat): Stat4
- Danio rerio (zebrafish): stat4

References:
- Zhong Z et al. Stat3 and Stat4: members of the family of signal transducers and activators of transcription. Proc Natl Acad Sci U S A 91:4806-10 (1994) PMID:7545930
- Lim CP and Cao X. Structure, function, and regulation of STAT proteins. Mol Biosyst 2:536-50 (2006) doi:10.1039/b606246f
